dolichyl-P-Man:Man5GlcNAc2-PP-dolichol alpha-1,3-mannosyltransferase
Rhea reaction RHEA:29527

Enzyme classification: EC 2.4.1.258, dolichyl-P-Man:Man5GlcNAc2-PP-dolichol alpha-1,3-mannosyltransferase
Equation: an alpha-D-Man-(1->2)-alpha-D-Man-(1->2)-alpha-D-Man-(1->3)-[alpha-D-Man-(1->6)]-beta-D-Man-(1->4)-beta-D-GlcNAc-(1->4)-alpha-D-GlcNAc-diphospho-di-trans,poly-cis-dolichol + a di-trans,poly-cis-dolichyl beta-D-mannosyl phosphate = an alpha-D-Man-(1->2)-alpha-D-Man-(1->2)-alpha-D-Man-(1->3)-[alpha-D-Man-(1->3)-alpha-D-Man-(1->6)]-beta-D-Man-(1->4)-beta-D-GlcNAc-(1->4)-alpha-D-GlcNAc-diphospho-di-trans,poly-cis-dolichol + a di-trans,poly-cis-dolichyl phosphate + H(+)
Participants:
- an alpha-D-Man-(1->2)-alpha-D-Man-(1->2)-alpha-D-Man-(1->3)-[alpha-D-Man-(1->6)]-beta-D-Man-(1->4)-beta-D-GlcNAc-(1->4)-alpha-D-GlcNAc-diphospho-di-trans,poly-cis-dolichol: POLYMER:19516; formula C66H112N2O42P2(C5H8)n-1, charge (-2)(0)n-1; polymer of CHEBI:132515
- a di-trans,poly-cis-dolichyl beta-D-mannosyl phosphate: POLYMER:19501; formula C26H46O9P(C5H8)n-1, charge (-1)(0)n-1; polymer of CHEBI:58211
- an alpha-D-Man-(1->2)-alpha-D-Man-(1->2)-alpha-D-Man-(1->3)-[alpha-D-Man-(1->3)-alpha-D-Man-(1->6)]-beta-D-Man-(1->4)-beta-D-GlcNAc-(1->4)-alpha-D-GlcNAc-diphospho-di-trans,poly-cis-dolichol: POLYMER:19517; formula C72H122N2O47P2(C5H8)n-1, charge (-2)(0)n-1; polymer of CHEBI:132516
- a di-trans,poly-cis-dolichyl phosphate: POLYMER:19498; formula C20H35O4P(C5H8)n-1, charge (-2)(0)n-1; polymer of CHEBI:57683
- H(+) [hydron]: CHEBI:15378; formula H, charge 1; SMILES [H+]
Status: approved, chemically balanced.
Gene Ontology function: GO:0052925 dol-P-Man:Man(5)GlcNAc(2)-PP-Dol alpha-1,3-mannosyltransferase activity
Cross-references: MetaCyc RXN-5466; KEGG R06258

Enzymes curated in Swiss-Prot (25 proteins, 24 organisms):
- Arabidopsis thaliana (Mouse-ear cress): ALG3, Dol-P-Man:Man(5)GlcNAc(2)-PP-Dol alpha-1,3-mannosyltransferase (O82244; physiological direction left-to-right; experimental; PMID:18567790)
- Homo sapiens (Human): ALG3, Dol-P-Man:Man(5)GlcNAc(2)-PP-Dol alpha-1,3-mannosyltransferase (Q92685; physiological direction left-to-right; experimental; PMID:10581255)
- Komagataella phaffii (strain GS115 / ATCC 20864) (Yeast) (Pichia pastoris): ALG3, Dol-P-Man:Man(5)GlcNAc(2)-PP-Dol alpha-1,3-mannosyltransferase (Q6DNA2; physiological direction left-to-right; experimental; PMID:15033937)
- Saccharomyces cerevisiae (strain ATCC 204508 / S288c) (Baker's yeast): ALG3, Dol-P-Man:Man(5)GlcNAc(2)-PP-Dol alpha-1,3-mannosyltransferase (P38179; physiological direction left-to-right; experimental; PMID:11308030)
- Aspergillus clavatus (strain ATCC 1007 / CBS 513.65 / DSM 816 / NCTC 3887 / NRRL 1 / QM 1276 / 107): alg3, Dol-P-Man:Man(5)GlcNAc(2)-PP-Dol alpha-1,3-mannosyltransferase (A1CBE6; physiological direction left-to-right; by similarity)
- Aspergillus fischeri (strain ATCC 1020 / DSM 3700 / CBS 544.65 / FGSC A1164 / JCM 1740 / NRRL 181 / WB 181) (Neosartorya fischeri): alg3, Dol-P-Man:Man(5)GlcNAc(2)-PP-Dol alpha-1,3-mannosyltransferase (A1DDZ3; physiological direction left-to-right; by similarity)
- Aspergillus fumigatus (strain ATCC MYA-4609 / CBS 101355 / FGSC A1100 / Af293) (Neosartorya fumigata): alg3, Dol-P-Man:Man(5)GlcNAc(2)-PP-Dol alpha-1,3-mannosyltransferase (Q4WVG2; physiological direction left-to-right; by similarity)
- Aspergillus niger (strain ATCC MYA-4892 / CBS 513.88 / FGSC A1513): alg3, Dol-P-Man:Man(5)GlcNAc(2)-PP-Dol alpha-1,3-mannosyltransferase (A2RA94; physiological direction left-to-right; by similarity)
- Aspergillus oryzae (strain ATCC 42149 / RIB 40) (Yellow koji mold): alg3, Dol-P-Man:Man(5)GlcNAc(2)-PP-Dol alpha-1,3-mannosyltransferase (Q2U6A4; physiological direction left-to-right; by similarity)
- Candida glabrata (strain ATCC 2001 / BCRC 20586 / JCM 3761 / NBRC 0622 / NRRL Y-65 / CBS 138) (Yeast) (Nakaseomyces glabratus): ALG3, Dol-P-Man:Man(5)GlcNAc(2)-PP-Dol alpha-1,3-mannosyltransferase (Q6FXS2; physiological direction left-to-right; by similarity)
- Cryptococcus deneoformans (strain B-3501A) (Cryptococcus neoformans var. neoformans serotype D): ALG3, Dol-P-Man:Man(5)GlcNAc(2)-PP-Dol alpha-1,3-mannosyltransferase (P0CN93; physiological direction left-to-right; by similarity)
- Cryptococcus deneoformans (strain JEC21 / ATCC MYA-565) (Cryptococcus neoformans var. neoformans serotype D): ALG3, Dol-P-Man:Man(5)GlcNAc(2)-PP-Dol alpha-1,3-mannosyltransferase (P0CN92; physiological direction left-to-right; by similarity)
- Debaryomyces hansenii (strain ATCC 36239 / CBS 767 / BCRC 21394 / JCM 1990 / NBRC 0083 / IGC 2968) (Yeast) (Torulaspora hansenii): ALG3, Dol-P-Man:Man(5)GlcNAc(2)-PP-Dol alpha-1,3-mannosyltransferase (Q6BYY8; physiological direction left-to-right; by similarity)
- Dictyostelium discoideum (Social amoeba): alg3, Probable Dol-P-Man:Man(5)GlcNAc(2)-PP-Dol alpha-1,3-mannosyltransferase (Q55F69; physiological direction left-to-right; by similarity)
- Drosophila melanogaster (Fruit fly): l(2)not2, Dolichyl-P-Man:Man5GlcNAc2-PP-dolichol alpha-1,3-mannosyltransferase l(2)not2 (P82149; physiological direction left-to-right; by similarity); Alg3, Dolichyl-P-Man:Man5GlcNAc2-PP-dolichol alpha-1,3-mannosyltransferase Alg3 (Q27333; physiological direction left-to-right; by similarity)
- Drosophila virilis (Fruit fly): l(2)not, Dolichyl-P-Man:Man5GlcNAc2-PP-dolichol alpha-1,3-mannosyltransferase Alg3 (Q24332; physiological direction left-to-right; by similarity)
- Eremothecium gossypii (strain ATCC 10895 / CBS 109.51 / FGSC 9923 / NRRL Y-1056) (Yeast) (Ashbya gossypii): ALG3, Dol-P-Man:Man(5)GlcNAc(2)-PP-Dol alpha-1,3-mannosyltransferase (Q751K5; physiological direction left-to-right; by similarity)
- Kluyveromyces lactis (strain ATCC 8585 / CBS 2359 / DSM 70799 / NBRC 1267 / NRRL Y-1140 / WM37) (Yeast) (Candida sphaerica): ALG3, Dol-P-Man:Man(5)GlcNAc(2)-PP-Dol alpha-1,3-mannosyltransferase (Q6CMF1; physiological direction left-to-right; by similarity)
- Meyerozyma guilliermondii (strain ATCC 6260 / CBS 566 / DSM 6381 / JCM 1539 / NBRC 10279 / NRRL Y-324) (Yeast) (Candida guilliermondii): ALG3, Dol-P-Man:Man(5)GlcNAc(2)-PP-Dol alpha-1,3-mannosyltransferase (A5DJQ5; physiological direction left-to-right; by similarity)
- Mus musculus (Mouse): Alg3, Dol-P-Man:Man(5)GlcNAc(2)-PP-Dol alpha-1,3-mannosyltransferase (Q8K2A8; physiological direction left-to-right; by similarity)
- Neurospora crassa (strain ATCC 24698 / 74-OR23-1A / CBS 708.71 / DSM 1257 / FGSC 987): alg-3, Dol-P-Man:Man(5)GlcNAc(2)-PP-Dol alpha-1,3-mannosyltransferase (Q9C1K8; physiological direction left-to-right; by similarity)
- Parastagonospora nodorum (strain SN15 / ATCC MYA-4574 / FGSC 10173) (Glume blotch fungus) (Phaeosphaeria nodorum): ALG3, Dol-P-Man:Man(5)GlcNAc(2)-PP-Dol alpha-1,3-mannosyltransferase (Q0TVF9; physiological direction left-to-right; by similarity)
- Scheffersomyces stipitis (strain ATCC 58785 / CBS 6054 / NBRC 10063 / NRRL Y-11545) (Yeast) (Pichia stipitis): ALG3, Dol-P-Man:Man(5)GlcNAc(2)-PP-Dol alpha-1,3-mannosyltransferase (A3LTB7; physiological direction left-to-right; by similarity)
- Schizosaccharomyces pombe (strain 972 / ATCC 24843) (Fission yeast): alg3, Dol-P-Man:Man(5)GlcNAc(2)-PP-Dol alpha-1,3-mannosyltransferase (Q9Y7I4; physiological direction left-to-right; by similarity)

Literature: PMID:11308030, PMID:18567790, PMID:10660594
